Allura Red AC Dye
Sus scrofa, Comparative Toxicogenomics Database, MeSH C005915

Effects on cell and tissue processes:
- Allura Red AC Dye results in increased cell population proliferation, in Saphenous Vein, Tunica Intima (PMID 25704409)
